bZIP transcription factor complex, ATF2-ATF4
Organism: Homo sapiens
Complex Portal accession: CPX-6408
Also called: ATF2-ATF4 transcription factor complex
Assembly: Heterodimer

Transcription factor complex which binds to a specific DNA consensus sequence to regulate transcription. The DNA recognition sequence depends on the composition of the bZIP dimer with the complex either binding to the preferred region of one of the partners or to a novel bZIP cognate site.

Properties: Dimerization is mediated by the basic leucine-zipper (bZIP) 60-80 amino acid domain, consisting of a highly conserved DNA binding basic region and a more diversified leucine zipper dimerization region. The latter domain adopts an alpha helical structure where leucine, or leucine-like, side chains line up on the same side of the helix and interact with the alpha helix of the leucine zipper of the other family member to enable dimer formation. DNA binding specificity appears to be linked to low-affinity binding sites which guide transcription factors to their cognate target sites.

Gene Ontology: regulation of transcription by RNA polymerase II (GO:0006357); nucleus (GO:0005634); RNA polymerase II transcription regulatory region sequence-specific DNA binding (GO:0000977); DNA-binding transcription factor activity, RNA polymerase II-specific (GO:0000981); RNA polymerase II transcription regulator complex (GO:0090575)

Components:
1. ATF2 (Cyclic AMP-dependent transcription factor ATF-2, UniProt P15336), 1 copy
2. ATF4 (Cyclic AMP-dependent transcription factor ATF-4, UniProt P18848), 1 copy

Evidence: physical interaction evidence used in manual assertion (ECO:0000353); intact:EBI-26588573
References: PMID 31799611, PMID 28186491, PMID 23661758